Regulator: OTP (orthopedia homeobox)
Species: Homo sapiens
Database: CollecTRI2
Regulator class: DNA-binding transcription factor
Content: signed links from curated resources and from text mining of abstracts (ExTRI2); counts in brackets are statements of an increase or a decrease

Activated targets (6):
- TH (tyrosine hydroxylase): ExTRI2, GEREDB (2 up, 0 down); PMID 17481897
- POU3F2 (POU class 3 homeobox 2): ExTRI2 (2 up, 0 down); PMID 10557207, 14988428, 11785508
- GHRH (growth hormone releasing hormone): ExTRI2; PMID 29795232
- AGRP (agouti related neuropeptide): ExTRI2 (2 up, 0 down); PMID 29795232
- SIM2 (SIM bHLH transcription factor 2): ExTRI2 (2 up, 0 down); PMID 11071765, 14988428
- SLC6A3 (solute carrier family 6 member 3): GEREDB; PMID 17481897
